Pathway: D-alanine biosynthesis
Organism: Vibrio vulnificus (strain YJ016)

Class: Amino-acid biosynthesis

Sub-pathway: D-alanine from L-alanine
Step 1 of 1: Alanine racemase, gene alr (VV2978), UniProt Q7MH94, EC 5.1.1.1
  L-alanine = D-alanine [RHEA:20249]
  Cofactors: pyridoxal 5'-phosphate
  Evidence for the pathway: by sequence model
